Ligand: IL6
Organism: Homo sapiens
Protein name: Interleukin-6

Receptors in cell-cell communication lists:
1. IL6R (Interleukin-6 receptor subunit alpha): listed by Baccin 2019 (via LIANA), CellCall (via LIANA), CellTalkDB, ConnectomeDB2025, EMBRACE (via LIANA), Guide to Pharmacology (via LIANA), HPMR (via LIANA), Kirouac 2010 (via LIANA), LRdb, NicheNet v1, NicheNet v2, OmniPath ligrecextra, Pavlicev 2017, Qiao 2014, Ramilowski 2015, Raredon 2019, connectomeDB2020, iTALK; secreted ligand; literature supported; stimulation; cytokine; Interleukins; PMID 12829785, 3136546, 14557255, 18923185, 7744001, 9694899, 21071413, 7744875, 8706672, 1995637, 9028955, 2788034, 12643274, 15895091, 18775332, 28265003, 7893704, 23663276, 11238858, 8702737, 28134246, 17145710, 18067990, 14656210, 36930708, 23331499, 8676083
2. IL6ST (Interleukin-6 receptor subunit beta): listed by Baccin 2019 (via LIANA), CellCall (via LIANA), CellTalkDB, ConnectomeDB2025, EMBRACE (via LIANA), Guide to Pharmacology (via LIANA), HPMR (via LIANA), LRdb, NicheNet v1, NicheNet v2, OmniPath ligrecextra, Pavlicev 2017, Qiao 2014, Ramilowski 2015, Raredon 2019, connectomeDB2020, iTALK; secreted ligand; literature supported; stimulation; cytokine; Interleukins; PMID 14557255, 8293462, 3136546, 9694899, 7744001, 1995637, 15895091, 11251120, 2788034, 18775332, 19715447, 8702737, 12829785, 17145710, 36930708
3. IL6R+IL6ST: listed by CellChatDB (via LIANA), CellChatDB v2, CellPhoneDB v5, Cellinker (via LIANA), ICELLNET (via LIANA), ICELLNET v2, LIANA consensus, OmniPath ligrecextra; IL6 signalling; secreted signaling; KEGG: hsa04060; Signaling by Interleukin; ligand-receptor; Cytokine: type 1; stimulation; PMID 9143707, 8293462, 3136546, 12829785, 14557255
4. F3 (Tissue factor): listed by CellTalkDB, EMBRACE (via LIANA), LIANA consensus, LRdb, OmniPath ligrecextra, Ramilowski 2015, iTALK; putative; cytokine; PMID 32196115
5. HRH1 (Histamine H1 receptor): listed by CellPhoneDB (via LIANA), CellTalkDB, LIANA consensus, NicheNet v1; predicted; PMID 32103204
6. FCGR3B (Low affinity immunoglobulin gamma Fc region receptor III-B): listed by Cellinker (via LIANA), LIANA consensus
7. IL6+IL6R+IL6ST: listed by CellPhoneDB (via LIANA), OmniPath ligrecextra
8. MUSK (Muscle, skeletal receptor tyrosine-protein kinase): listed by Cellinker (via LIANA), LIANA consensus
9. A0A087WTB5: listed by OmniPath ligrecextra; PMID 14557255, 12829785, 3136546
10. CD5 (T-cell surface glycoprotein CD5): listed by ConnectomeDB2025; inferred from the human pair; PMID 27096320
11. CNTFR (Ciliary neurotrophic factor receptor subunit alpha): listed by NicheNet v1; predicted
12. ERBB2 (Receptor tyrosine-protein kinase erbB-2): listed by NicheNet v1; predicted
13. LIFR (Leukemia inhibitory factor receptor): listed by NicheNet v1; predicted